fdhF
Escherichia coli K-12 MG1655, RegulonDB 14.5

Location: 4297219-4299366, reverse strand
Promoter sequences: the transcription start is the capital letter

Genes in order:
1. fdhF (b4079): formate dehydrogenase H

Transcription units:
- fdhF, from promoter fdhFp (sigma54), start -41 from fdhF, sequence cccgtaatatcagggaatgaccccacataaaatgtggcataaaagatgcatactgtagtcGagagcgcgtatgcgtgattt; activated by FhlA-formate, NarP-phosphorylated, FNR; repressed by NarL-phosphorylated; ends at a mapped terminator. Unrated evidence, PMID 12923080, 7665461, 24531660.
